hsa-miR-4643
Homo sapiens, miRTarBase

Content: experimentally tested microRNA to target interactions; genes are those of the organism named

Weak evidence from HITS-CLIP, PMID 19536157 (3):
- KCTD16 (potassium channel tetramerization domain containing 16)
- MAPK1 (mitogen-activated protein kinase 1)
- ZNF343 (zinc finger protein 343)

Weak evidence from HITS-CLIP, PMID 21572407 (7):
C18orf32 CNTNAP5 KLHL23 RSBN1L SIK3 UNK WDR17

Weak evidence from HITS-CLIP, PMID 22927820 (1):
MMS22L

Weak evidence from HITS-CLIP, PMID 23313552 (6):
CEP135, FOLR1, SOS1, STX16, SUSD1, TGFBR1

Weak evidence from HITS-CLIP, PMID 23824327 (57):
TXNL4B, ZNF226, USH1G, ICAM1, WDR3, INKA2, SYT5, AGAP1, C1orf50, GPX6, TNRC6B, MLXIPL, HLF, KRTAP4-9, WTIP, TNRC6C, ETS1, PADI2, BHLHE40, SPAG7, GLI2, LPAR3, METTL16, CLEC4D, MLLT6,
SLC1A4, SEMA4C, AQP3, S1PR3, CD19, LONRF2, CRY2, GSK3B, IL21R, RSF1, SOCS7, SPATA13, MACC1, ZDHHC17, CADM3, SH3PXD2A, SPTLC3, AGO2, FSIP2, CCDC149, PNMA8A, FOXL1, CYP24A1, PKP1, SPOCK2,
SYTL4, UBE2H, SLBP, SLITRK4, ZNF415, PTDSS1, FLVCR2

Weak evidence from HITS-CLIP, PMID 24906430 (9):
CADPS, CDK6, MATN1, MED28, PARP15, SMCO4, STX1B, SYK, ZNF670

Weak evidence from HITS-CLIP, PMID 27418678 (1):
- RORA (RAR related orphan receptor A)

Weak evidence from HITS-CLIP, PMID 28735896 (1):
BTBD9

Weak evidence from PAR-CLIP, HITS-CLIP, PMID 21572407 (6):
PELP1, PLAG1, PLCXD1, RHCG, TIMM10, ZNF562

Weak evidence from PAR-CLIP, PMID 20371350 (14):
- ADCY2 (adenylate cyclase 2)
- C5orf24 (chromosome 5 open reading frame 24)
- C9orf78 (chromosome 9 open reading frame 78)
- CPEB2 (cytoplasmic polyadenylation element binding protein 2)
- CPSF6 (cleavage and polyadenylation specific factor 6)
- EIF1AX (eukaryotic translation initiation factor 1A X-linked)
- HNRNPA0 (heterogeneous nuclear ribonucleoprotein A0)
- HNRNPA1 (heterogeneous nuclear ribonucleoprotein A1)
- HNRNPA1L2 (heterogeneous nuclear ribonucleoprotein A1 like 2)
- LYN (LYN proto-oncogene, Src family tyrosine kinase)
- PURA (purine rich element binding protein A)
- WDR45B (WD repeat domain 45B)
- XIAP (X-linked inhibitor of apoptosis)
- ZSWIM1 (zinc finger SWIM-type containing 1)

Weak evidence from PAR-CLIP, PMID 21572407 (17):
- ARF6 (ARF GTPase 6)
- BAG4 (BAG cochaperone 4)
- CCND1 (cyclin D1)
- CRISPLD2 (cysteine rich secretory protein LCCL domain containing 2)
- DGKH (diacylglycerol kinase eta)
- GTF2H1 (general transcription factor IIH subunit 1)
- HDGFL3 (HDGF like 3)
- HSBP1 (heat shock factor binding protein 1)
- MAPK6 (mitogen-activated protein kinase 6)
- NPTXR (neuronal pentraxin receptor)
- RTN4 (reticulon 4)
- TAOK1 (TAO kinase 1)
- TMEM106C (transmembrane protein 106C)
- UGT2B4 (UDP glucuronosyltransferase family 2 member B4)
- VKORC1L1 (vitamin K epoxide reductase complex subunit 1L1)
- YY1 (YY1 transcription factor)
- ZNF543 (zinc finger protein 543)

Weak evidence from PAR-CLIP, PMID 22012620 (12):
- AFF4 (ALF transcription elongation factor 4)
- ART4 (ADP-ribosyltransferase 4 (inactive) (Dombrock blood group))
- BMP2K (BMP2 inducible kinase)
- FGF2 (fibroblast growth factor 2)
- FGF5 (fibroblast growth factor 5)
- HOXA13 (homeobox A13)
- NSFL1C (NSFL1 cofactor)
- PPIL3 (peptidylprolyl isomerase like 3)
- SLC2A9 (solute carrier family 2 member 9)
- SULT1B1 (sulfotransferase family 1B member 1)
- TRPC5 (transient receptor potential cation channel subfamily C member 5)
- ZNF827 (zinc finger protein 827)

Weak evidence from PAR-CLIP, PMID 22100165 (1):
- ZFYVE9 (zinc finger FYVE-type containing 9)

Weak evidence from PAR-CLIP, PMID 23446348 (30):
- AGPS (alkylglycerone phosphate synthase)
- BACH1 (BTB domain and CNC homolog 1)
- BRIX1 (biogenesis of ribosomes BRX1)
- CDKL1 (cyclin dependent kinase like 1)
- CERCAM (cerebral endothelial cell adhesion molecule)
- CHRM3 (cholinergic receptor muscarinic 3)
- COPS8 (COP9 signalosome subunit 8)
- CREB1 (cAMP responsive element binding protein 1)
- DNAAF2 (dynein axonemal assembly factor 2)
- ENTHD1 (ENTH domain containing 1)
- HHIP (hedgehog interacting protein)
- HOXC11 (homeobox C11)
- INTU (inturned planar cell polarity protein)
- MON1B (MON1 vesicular trafficking associated B)
- MTHFD2 (methylenetetrahydrofolate dehydrogenase (NADP+ dependent) 2, methenyltetrahydrofolate cyclohydrolase)
- NDST1 (N-deacetylase and N-sulfotransferase 1)
- NR2C2 (nuclear receptor subfamily 2 group C member 2)
- PCLAF (PCNA clamp associated factor)
- PIK3R1 (phosphoinositide-3-kinase regulatory subunit 1)
- PIP4P1 (phosphatidylinositol-4,5-bisphosphate 4-phosphatase 1)
- PLEKHA3 (pleckstrin homology domain containing A3)
- PRR14L (proline rich 14 like)
- PURG (purine rich element binding protein G)
- SLC16A10 (solute carrier family 16 member 10)
- SLC35E3 (solute carrier family 35 member E3)
- TECRL (trans-2,3-enoyl-CoA reductase like)
- TUBA1B (tubulin alpha 1b)
- USP8 (ubiquitin specific peptidase 8)
- VAMP4 (vesicle associated membrane protein 4)
- ZNF850 (zinc finger protein 850)

Weak evidence from PAR-CLIP, PMID 23592263 (8):
H3-3B, IGF1R, PPP1CC, PSMA7, PTP4A1, RNF168, SF3B3, TNPO1

Weak evidence from PAR-CLIP, PMID 26701625 (4):
- STUM (stum, mechanosensory transduction mediator homolog)
- YRDC (yrdC N6-threonylcarbamoyltransferase domain containing)
- CDKN1A (cyclin dependent kinase inhibitor 1A)
- BZW1 (basic leucine zipper and W2 domains 1)
